# PeBoW complex
Organism: Saccharomyces cerevisiae S288C
Complex Portal accession: CPX-1862
Also called: NOP7 complex; Nop7 subcomplex; Nop7-Erb1-Ytm complex

Role in coordinating ribosome biogenesis with cell cycle progression, necessary for the conversion of 27SA3 pre-rRNA to 27SBS pre-rRNA. Forms an extensive protein-protein and protein-RNA interaction network within early ribosome assembly intermediates in the nucleolus, thereby potentially serving as a hub for stabilizing or remodeling ribonucleoprotein neighborhoods during 60S subunit biogenesis

Gene Ontology: PeBoW complex (GO:0070545); ribosomal large subunit biogenesis (GO:0042273); rRNA processing (GO:0006364); rRNA binding (GO:0019843)

Components:
- NOP7 (Pescadillo homolog, UniProt P53261)
- ERB1 (Ribosome biogenesis protein ERB1, UniProt Q04660)
- YTM1 (Ribosome biogenesis protein YTM1, UniProt Q12024)

Evidence: physical interaction evidence used in manual assertion (ECO:0000353); intact:EBI-2650600
References: PMID 18448671, PMID 28115637